RHEA:40591: decanedioyl-CoA + H2O = decanedioate + CoA + H(+)

Left side:
- decanedioyl-CoA [decanedioyl-CoA(5−)]: CHEBI:76316; formula C31H47N7O19P3S, charge -5; SMILES CC(C)(COP(=O)([O-])OP(=O)([O-])OC[C@H]1O[C@@H](n2cnc3c(N)ncnc32)[C@H](O)[C@@H]1OP(=O)([O-])[O-])[C@@H](O)C(=O)NCCC(=O)NCCSC(=O)CCCCCCCCC(=O)[O-]
- H2O [water]: CHEBI:15377; formula H2O, charge 0; SMILES O
Right side:
- decanedioate [sebacate(2−)]: CHEBI:76283; formula C10H16O4, charge -2; SMILES O=C([O-])CCCCCCCCC(=O)[O-]
- CoA [coenzyme A(4−)]: CHEBI:57287; formula C21H32N7O16P3S, charge -4; SMILES CC(C)(COP(=O)([O-])OP(=O)([O-])OC[C@H]1O[C@@H](n2cnc3c(N)ncnc32)[C@H](O)[C@@H]1OP(=O)([O-])[O-])[C@@H](O)C(=O)NCCC(=O)NCCS
- H(+) [hydron]: CHEBI:15378; formula H, charge 1; SMILES [H+]
Reaction SMILES (left to right): CC(C)(COP(=O)([O-])OP(=O)([O-])OC[C@H]1O[C@@H](N2C=NC3=C2N=CN=C3N)[C@H](O)[C@@H]1OP(=O)([O-])[O-])[C@@H](O)C(=O)NCCC(=O)NCCSC(=O)CCCCCCCCC(=O)[O-].[H]O[H]>>O=C([O-])CCCCCCCCC(=O)[O-].CC(C)(COP(=O)([O-])OP(=O)([O-])OC[C@H]1O[C@@H](N2C=NC3=C2N=CN=C3N)[C@H](O)[C@@H]1OP(=O)([O-])[O-])[C@@H](O)C(=O)NCCC(=O)NCCS.[H+]
Status: approved, chemically balanced.
Gene Ontology function: GO:0016289 acyl-CoA hydrolase activity
Specific form of: omega-dicarboxyl-CoA + H2O = a dicarboxylate + CoA + H(+) (RHEA:78267)

Enzymes curated in Swiss-Prot (3 proteins, 3 organisms):
- Mus musculus (Mouse): Acot8, Acyl-coenzyme A thioesterase 8 (P58137; physiological direction left-to-right; experimental; PMID:16141203)
- Homo sapiens (Human): ACOT8, Acyl-coenzyme A thioesterase 8 (O14734; physiological direction left-to-right; by similarity)
- Rattus norvegicus (Rat): Acot8, Acyl-coenzyme A thioesterase 8 (Q8VHK0; physiological direction left-to-right; by similarity)

Literature: PMID:16141203
